glutamate--methylamine ligase
Rhea reaction RHEA:17117

Enzyme classification: EC 6.3.4.12, glutamate--methylamine ligase
Equation: methylamine + L-glutamate + ATP = N(5)-methyl-L-glutamine + ADP + phosphate + H(+)
Participants:
- methylamine [methylammonium]: CHEBI:59338; formula CH6N, charge 1; SMILES C[NH3+]
- L-glutamate [L-glutamate(1−)]: CHEBI:29985; formula C5H8NO4, charge -1; SMILES [NH3+][C@@H](CCC(=O)[O-])C(=O)[O-]
- ATP [ATP(4−)]: CHEBI:30616; formula C10H12N5O13P3, charge -4; SMILES Nc1ncnc2c1ncn2[C@@H]1O[C@H](COP(=O)([O-])OP(=O)([O-])OP(=O)([O-])[O-])[C@@H](O)[C@H]1O
- N(5)-methyl-L-glutamine [N5-methyl-L-glutamine zwitterion]: CHEBI:58200; formula C6H12N2O3, charge 0; SMILES CNC(=O)CC[C@H]([NH3+])C(=O)[O-]
- ADP [ADP(3−)]: CHEBI:456216; formula C10H12N5O10P2, charge -3; SMILES Nc1ncnc2c1ncn2[C@@H]1O[C@H](COP(=O)([O-])OP(=O)([O-])[O-])[C@@H](O)[C@H]1O
- phosphate [hydrogenphosphate]: CHEBI:43474; formula HO4P, charge -2; SMILES O=P([O-])([O-])O
- H(+) [hydron]: CHEBI:15378; formula H, charge 1; SMILES [H+]
Reaction SMILES (left to right): C[NH3+].[NH3+][C@@H](CCC(=O)[O-])C(=O)[O-].NC1=NC=NC2=C1N=CN2[C@@H]1O[C@H](COP(=O)([O-])OP(=O)([O-])OP(=O)([O-])[O-])[C@@H](O)[C@H]1O>>CNC(=O)CC[C@H]([NH3+])C(=O)[O-].NC1=NC=NC2=C1N=CN2[C@@H]1O[C@H](COP(=O)([O-])OP(=O)([O-])[O-])[C@@H](O)[C@H]1O.O=P([O-])([O-])O.[H+]
Status: approved, chemically balanced.
Gene Ontology function: GO:0047943 glutamate-methylamine ligase activity
Cross-references: MetaCyc GLUTAMATE--METHYLAMINE-LIGASE-RXN; KEGG R01585

Enzymes curated in Swiss-Prot (2 proteins, 2 organisms):
- Methyloversatilis universalis (strain ATCC BAA-1314 / DSM 25237 / JCM 13912 / CCUG 52030 / FAM5): gms, Glutamate--methylamine ligase (F5RH07; experimental; PMID:19943898)
- Methylovorus mays: Glutamate--methylamine ligase (A9ZPH9; experimental; PMID:17284842, PMID:18175924)

Literature: PMID:5800436, PMID:19943898, PMID:18175924, PMID:17284842
